Ngly1 (MGI:MGI:1913276)
Organism: Mus musculus
Type: Gene Ontology causal activity model

Annotated activities:
- Ngly1 has peptide-N4-(N-acetyl-beta-glucosaminyl)asparagine amidase activity [PMID 10831608]
Other statements:
- Ngly1 (located in nucleus) [PMID 10831608]